Glutamate Metabolism in Shigella boydii Sb227
Subsystem of iSBO_1134, a genome-scale metabolic model of Shigella boydii Sb227. It holds 5 reactions and 7 genes.

1. Glutaminase, EC 6.3.5.2, 4.3.3.6, 6.3.5.5, 1.4.7.1, 6.3.5.4, 3.5.1.2, 6.3.4.2, 1.4.1.13, 3.5.1.38
   L-Glutamine + H2O -> L-Glutamate + Ammonium  (periplasm)
   Genes: ansB [SBO_3033]

2. Glutamine synthetase, EC 6.3.1.2
   ATP + L-Glutamate + Ammonium -> ADP + L-Glutamine + H+ + Phosphate  (cytosol)
   Genes: glnA [SBO_3882] or SBO_1765

3. Glutaminase, EC 6.3.5.2, 4.3.3.6, 6.3.5.5, 1.4.7.1, 6.3.5.4, 3.5.1.2, 6.3.4.2, 1.4.1.13, 3.5.1.38
   L-Glutamine + H2O -> L-Glutamate + Ammonium  (cytosol)
   Genes: pabB [SBO_1272] or ybaS [SBO_0387]

4. Glutamate Decarboxylase, EC 4.1.1.15
   L-Glutamate + H+ -> 4-Aminobutanoate + CO2  (cytosol)
   Genes: gadB [SBO_1563]

5. Glutamate dehydrogenase (NADP), EC 1.4.1.13, 1.4.1.3, 1.4.1.4
   L-Glutamate + H2O + NADP+ <-> 2-Oxoglutarate + H+ + NADPH + Ammonium  (cytosol)
   Genes: gdhA [SBO_1328]